Organism: Homo sapiens

Regulation collected from pathway and interaction resources:
- CD47 (Leukocyte surface antigen CD47) acts on [this gene product] [Cellinker; PMID 32589946]
- Signalling regulators without a cited paper, each activates [this gene product]: CAMK2A, PRKACA [KEGG]
- HIF1A (Hypoxia-inducible factor 1-alpha) regulates transcription of [this gene product] [HTRIdb; PMID 19828020]

Intercellular roles and location: adhesion, cell adhesion, cell surface, ecm, extracellular, intracellular, ion channel, plasma membrane, plasma membrane transmembrane, secreted, transmembrane, transmembrane predicted, transporter

Target: SCN1B
Identifier: Q07699
Protein name: Sodium channel regulatory subunit beta-1